A KEGG ortholog group

This ortholog is polypyrimidine tract-binding protein 3.
KEGG ortholog K17844
Symbol: PTBP3, ROD1

Genes in model organisms:
* Homo sapiens (human): PTBP3
* Mus musculus (house mouse): Ptbp3
* Rattus norvegicus (rat): Ptbp3
